Adenosine Nucleotide Degradation (MetaCyc pathway class)

ModelSEED biochemistry holds 16 reactions in this class.

Broader classes: Purine Nucleotide Degradation; Nucleoside and Nucleotide Degradation; Degradation/Utilization/Assimilation

Pathways whose reactions all fall in this class (3):
- adenosine nucleotides degradation I (12 reactions)
- adenosine nucleotides degradation II (5 reactions)
- adenosine nucleotides degradation III (1 reactions)